EC 3.2.1 (BRENDA)
KEGG pathways: Ascorbate and aldarate metabolism; Biosynthesis of secondary metabolites; Galactose metabolism; Glycosaminoglycan degradation; Ubiquinone and other terpenoid-quinone biosynthesis; alpha-Linolenic acid metabolism
MetaCyc pathways: (Kdo)2-lipid A modification (H. pylori); 2-O-alpha-mannosyl-D-glycerate degradation; CMP-N-acetyl-7-O-acetylneuraminate biosynthesis; CMP-legionaminate biosynthesis I; L-ascorbate biosynthesis IV (animals, D-glucuronate pathway); alpha-tomatine degradation; cellulose and hemicellulose degradation (cellulolosome); chitin degradation I (archaea); chitin derivatives degradation; cichoriin interconversion; cyanidin diglucoside biosynthesis (acyl-glucose dependent); dalcochinin biosynthesis; daphnin interconversion; dhurrin degradation; emetine biosynthesis; fructan degradation; glycogen degradation I; indole-3-acetate activation II; jasmonic acid biosynthesis; kappa-carrageenan degradation; lactose degradation II; linustatin bioactivation; luteolin triglucuronide degradation; oleandomycin activation/inactivation; phenylethanol glycoconjugate biosynthesis; podophyllotoxin glucosides metabolism; quercetin glucoside degradation (Allium); rutin degradation; rutin degradation (plants); septacidin biosynthesis; stachyose degradation; starch degradation I; starch degradation IV; starch degradation V; sucrose degradation I (sucrose phosphotransferase); ulvan degradation
BRENDA pathways: starch degradation